Ortholog: ataxin-7
KEGG ortholog K11318
Symbol: ATXN7, SCA7

## Diseases
* Spinocerebellar ataxia (SCA) (H00063)

## Functional classification
* KEGG Orthology (KO) > Brite Hierarchies > Protein families: genetic information processing > Transcription machinery
* KEGG Orthology (KO) > Brite Hierarchies > Protein families: genetic information processing > Chromosome and associated proteins
* Transcription machinery > Eukaryotic type > RNA polymerase II system > Coactivators > SAGA/TFTC/STAGA complex
* Chromosome and associated proteins > Eukaryotic type > Histone modification proteins > HAT complexes > TFTC complex

## Genes in model organisms
* Homo sapiens (human): ATXN7L2, ATXN7L1, ATXN7
* Mus musculus (house mouse): Atxn7, Atxn7l1, Atxn7l2
* Rattus norvegicus (rat): Atxn7l2, Atxn7, Atxn7l1
* Danio rerio (zebrafish): atxn7, atxn7l1, atxn7l2b, atxn7l2a

## References
* Lebre AS and Brice A. Spinocerebellar ataxia 7 (SCA7). Cytogenet Genome Res 100:154-63 (2003) PMID:14526176
* Helmlinger D et al. Ataxin-7 is a subunit of GCN5 histone acetyltransferase-containing complexes. Hum Mol Genet 13:1257-65 (2004) PMID:15115762
* Nakamura Y et al. Ataxin-7 associates with microtubules and stabilizes the cytoskeletal network. Hum Mol Genet 21:1099-110 (2012) PMID:22100762
